Source: MiMeDB, the Microbial Metabolites Database

## Reactions (main precursor => main product)
2-Ketobutyric acid => 2-Aceto-2-hydroxy-butyrate; enzyme: Pyruvate decarboxylase isozyme 3; found in 1 microbe, among them Saccharomyces cerevisiae; source PathBank
Formic acid => 5'-Phosphoribosyl-N-formylglycineamide; enzyme: Phosphoribosylaminoimidazole carboxylase; found in 1 microbe; source PathBank
3-Sulfinoalanine => Hypotaurine; enzyme: Glutamate decarboxylase; found in 1 microbe; source PathBank
Cysteic acid => Taurine; enzyme: Glutamate decarboxylase; found in 1 microbe; source PathBank
5-Diphosphomevalonic acid => Isopentenyl pyrophosphate; enzyme: Diphosphomevalonate decarboxylase; found in 1 microbe; source PathBank
alpha-Ketoisovaleric acid => isobutyraldehyde; enzyme: Pyruvate decarboxylase isozyme 1; found in 1 microbe
Ketoleucine => 3-methylbutanal; enzyme: Transaminated amino acid decarboxylase; found in 1 microbe; source PathBank
(S)-3-methyl-2-oxovaleric acid => 2-Methylbutanal; enzyme: Pyruvate decarboxylase isozyme 1; found in 1 microbe, among them Saccharomyces cerevisiae; source PathBank
4-Vinylguaiacol => Ferulic acid; enzyme: Ferulic acid decarboxylase 1; found in 1 microbe; source PathBank
PS(14:0/16:1(9Z)) => PE(14:0/16:1(9Z)); enzyme: Phosphatidylserine decarboxylase proenzyme; found in 1 microbe, among them Escherichia coli; source PathBank
PS(16:0/14:0) => PE(16:0/14:0); enzyme: Phosphatidylserine decarboxylase proenzyme; found in 1 microbe, among them Escherichia coli; source PathBank
PS(16:0/16:0) => PE(16:0/16:0); enzyme: Phosphatidylserine decarboxylase proenzyme; found in 1 microbe, among them Escherichia coli; source PathBank
PS(16:0/16:1(9Z)) => PE(16:0/16:1(9Z)); enzyme: Phosphatidylserine decarboxylase proenzyme; found in 1 microbe, among them Escherichia coli; source PathBank
PS(16:1(9Z)/16:0) => PE(16:1(9Z)/16:0); enzyme: Phosphatidylserine decarboxylase proenzyme; found in 1 microbe, among them Escherichia coli; source PathBank
PS(18:2(9Z,12Z)/18:2(9Z,12Z)) => PE(18:2(9Z,12Z)/18:2(9Z,12Z)); enzyme: Phosphatidylserine decarboxylase proenzyme; found in 1 microbe, among them Escherichia coli; source PathBank
PS(19:1(9Z)/16:1(9Z)) => PE(19:1(9Z)/16:1(9Z)); enzyme: Phosphatidylserine decarboxylase proenzyme; found in 1 microbe, among them Escherichia coli; source PathBank
PS(15:0cyclo/16:1(9Z)) => PE(15:0cycw5/16:1(9Z)); enzyme: Phosphatidylserine decarboxylase proenzyme; found in 1 microbe, among them Escherichia coli; source PathBank
PS(15:0cycw5/18:1(9Z)) => PE(15:0cycw5/18:1(9Z)); enzyme: Phosphatidylserine decarboxylase proenzyme; found in 1 microbe, among them Escherichia coli; source PathBank
PS(16:1(9Z)/15:0cycw5) => PE(16:1(9Z)/15:0cycw5); enzyme: Phosphatidylserine decarboxylase proenzyme; found in 1 microbe, among them Escherichia coli; source PathBank
PS(10:0/10:0) => PE(10:0/10:0); enzyme: Phosphatidylserine decarboxylase proenzyme; found in 1 microbe, among them Escherichia coli; source PathBank
PS(16:0/15:0) => PE(16:0/15:0); enzyme: Phosphatidylserine decarboxylase proenzyme; found in 1 microbe, among them Escherichia coli; source PathBank
PS(10:0/12:0) => PE(10:0/12:0); enzyme: Phosphatidylserine decarboxylase proenzyme; found in 1 microbe, among them Escherichia coli; source PathBank
PS(10:0/14:0) => PE(10:0/14:0); enzyme: Phosphatidylserine decarboxylase proenzyme; found in 1 microbe, among them Escherichia coli; source PathBank
PS(10:0/15:0) => PE(10:0/15:0); enzyme: Phosphatidylserine decarboxylase proenzyme; found in 1 microbe; source PathBank
PS(10:0/16:0) => PE(10:0/16:0); enzyme: Phosphatidylserine decarboxylase proenzyme; found in 1 microbe, among them Escherichia coli; source PathBank
PS(10:0/16:1(9Z)) => PE(10:0/16:1(9Z)); enzyme: Phosphatidylserine decarboxylase proenzyme; found in 1 microbe, among them Escherichia coli; source PathBank
PS(10:0/18:0) => PE(10:0/18:0); enzyme: Phosphatidylserine decarboxylase proenzyme; found in 1 microbe, among them Escherichia coli; source PathBank
PS(10:0/18:1(9Z)) => PE(10:0/18:1(9Z)); enzyme: Phosphatidylserine decarboxylase proenzyme; found in 1 microbe, among them Escherichia coli; source PathBank
PS(16:1(9Z)/15:0) => PE(16:1(9Z)/15:0); enzyme: Phosphatidylserine decarboxylase proenzyme; found in 1 microbe, among them Escherichia coli; source PathBank
PS(10:0/19:1(9Z)) => PE(10:0/19:1(9Z)); enzyme: Phosphatidylserine decarboxylase proenzyme; found in 1 microbe, among them Escherichia coli; source PathBank
PS(12:0/10:0) => PE(12:0/10:0); enzyme: Phosphatidylserine decarboxylase proenzyme; found in 1 microbe, among them Escherichia coli; source PathBank
PS(18:0/15:0) => PE(18:0/15:0); enzyme: Phosphatidylserine decarboxylase proenzyme; found in 1 microbe, among them Escherichia coli; source PathBank
PS(12:0/14:0) => PE(12:0/14:0); enzyme: Phosphatidylserine decarboxylase proenzyme; found in 1 microbe, among them Escherichia coli; source PathBank
PS(12:0/15:0) => PE(12:0/15:0); enzyme: Phosphatidylserine decarboxylase proenzyme; found in 1 microbe, among them Escherichia coli; source PathBank
PS(12:0/16:0) => PE(12:0/16:0); enzyme: Phosphatidylserine decarboxylase proenzyme; found in 1 microbe, among them Escherichia coli; source PathBank
PS(12:0/16:1(9Z)) => PE(12:0/16:1(9Z)); enzyme: Phosphatidylserine decarboxylase proenzyme; found in 1 microbe, among them Escherichia coli; source PathBank
PS(12:0/18:0) => PE(12:0/18:0); enzyme: Phosphatidylserine decarboxylase proenzyme; found in 1 microbe, among them Escherichia coli; source PathBank
PS(18:0/19:1(9Z)) => PE(18:0/19:1(9Z)); enzyme: Phosphatidylserine decarboxylase proenzyme; found in 1 microbe, among them Escherichia coli; source PathBank
PS(12:0/18:1(9Z)) => PE(12:0/18:1(9Z)); enzyme: Phosphatidylserine decarboxylase proenzyme; found in 1 microbe, among them Escherichia coli; source PathBank
PS(12:0/19:1(9Z)) => PE(12:0/19:1(9Z)); enzyme: Phosphatidylserine decarboxylase proenzyme; found in 1 microbe, among them Escherichia coli; source PathBank
PS(18:1(9Z)/15:0) => PE(18:1(9Z)/15:0); enzyme: Phosphatidylserine decarboxylase proenzyme; found in 1 microbe, among them Escherichia coli; source PathBank
PS(18:1(9Z)/19:1(9Z)) => PE(18:1(9Z)/19:1(9Z)); enzyme: Phosphatidylserine decarboxylase proenzyme; found in 1 microbe, among them Escherichia coli; source PathBank
PS(19:1(9Z)/14:0) => PE(19:1(9Z)/14:0); enzyme: Phosphatidylserine decarboxylase proenzyme; found in 1 microbe, among them Escherichia coli; source PathBank
PS(19:1(9Z)/16:0) => PE(19:1(9Z)/16:0); enzyme: Phosphatidylserine decarboxylase proenzyme; found in 1 microbe, among them Escherichia coli; source PathBank
PS(19:1(9Z)/18:0) => PE(19:1(9Z)/18:0); enzyme: Phosphatidylserine decarboxylase proenzyme; found in 1 microbe, among them Escherichia coli; source PathBank
PS(19:1(9Z)/19:1(9Z)) => PE(19:1(9Z)/19:1(9Z)); enzyme: Phosphatidylserine decarboxylase proenzyme; found in 1 microbe, among them Escherichia coli; source PathBank
PS(14:0/10:0) => PE(14:0/10:0); enzyme: Phosphatidylserine decarboxylase proenzyme; found in 1 microbe, among them Escherichia coli; source PathBank
PS(14:0/12:0) => PE(14:0/12:0); enzyme: Phosphatidylserine decarboxylase proenzyme; found in 1 microbe, among them Escherichia coli; source PathBank
PS(14:0/15:0) => PE(14:0/15:0); enzyme: Phosphatidylserine decarboxylase proenzyme; found in 1 microbe, among them Escherichia coli; source PathBank
PS(14:0/18:0) => PE(14:0/18:0); enzyme: Phosphatidylserine decarboxylase proenzyme; found in 1 microbe, among them Escherichia coli; source PathBank
PS(14:0/19:1(9Z)) => PE(14:0/19:1(9Z)); enzyme: Phosphatidylserine decarboxylase proenzyme; found in 1 microbe, among them Escherichia coli; source PathBank
PS(15:0/10:0) => PE(15:0/10:0); enzyme: Phosphatidylserine decarboxylase proenzyme; found in 1 microbe, among them Escherichia coli; source PathBank
PS(15:0/12:0) => PE(15:0/12:0); enzyme: Phosphatidylserine decarboxylase proenzyme; found in 1 microbe, among them Escherichia coli; source PathBank
PS(15:0/14:0) => PE(15:0/14:0); enzyme: Phosphatidylserine decarboxylase proenzyme; found in 1 microbe, among them Escherichia coli; source PathBank
PS(15:0/15:0) => PE(15:0/15:0); enzyme: Phosphatidylserine decarboxylase proenzyme; found in 1 microbe, among them Escherichia coli; source PathBank
PS(15:0/16:0) => PE(15:0/16:0); enzyme: Phosphatidylserine decarboxylase proenzyme; found in 1 microbe, among them Escherichia coli; source PathBank
PS(15:0/16:1(9Z)) => PE(15:0/16:1(9Z)); enzyme: Phosphatidylserine decarboxylase proenzyme; found in 1 microbe, among them Escherichia coli; source PathBank
PS(15:0/18:0) => PE(15:0/18:0); enzyme: Phosphatidylserine decarboxylase proenzyme; found in 1 microbe, among them Escherichia coli; source PathBank
PS(15:0/18:1(9Z)) => PE(15:0/18:1(9Z)); enzyme: Phosphatidylserine decarboxylase proenzyme; found in 1 microbe, among them Escherichia coli; source PathBank
PS(15:0/19:1(9Z)) => PE(15:0/19:1(9Z)); enzyme: Phosphatidylserine decarboxylase proenzyme; found in 1 microbe, among them Escherichia coli; source PathBank
PS(16:0/10:0) => PE(16:0/10:0); enzyme: Phosphatidylserine decarboxylase proenzyme; found in 1 microbe, among them Escherichia coli; source PathBank
PS(14:0(3-OH)/17:0cycw7c) => PE(14:0(3-OH)/17:0cycw7c); enzyme: Phosphatidylserine decarboxylase proenzyme; found in 1 microbe, among them Escherichia coli; source PathBank
PS(19:iso/19:iso) => PE(19:iso/19:iso); enzyme: Phosphatidylserine decarboxylase proenzyme; found in 1 microbe, among them Escherichia coli; source PathBank
PS(16:0/15:0cyclo) => PE(16:0/15:0cyclo); enzyme: Phosphatidylserine decarboxylase proenzyme; found in 1 microbe, among them Escherichia coli; source PathBank
PS(14:0(3-OH)/16:0) => PE(14:0(3-OH)/16:0); enzyme: Phosphatidylserine decarboxylase proenzyme; found in 1 microbe, among them Escherichia coli; source PathBank
PS(17:0cycw7/10:0) => PE(17:0cycw7c/10:0); enzyme: Phosphatidylserine decarboxylase proenzyme; found in 1 microbe, among them Escherichia coli; source PathBank
Hydrogen carbonate => Hydrogen Ion; enzyme: Propionyl-CoA carboxylase, biotin carboxylase and biotin-carboxyl carrier subunit; found in 23 microbes, among them Haloferax mediterranei, Bacillus subtilis, Allochromatium vinosum, Mycobacterium bovis, Escherichia coli, Pseudomonas aeruginosa, Haemophilus influenzae, Mycobacterium leprae, Mycobacterium tuberculosis, Nostoc sp. PCC 7120, Bacillus halodurans, Cryptosporiopsis sp. 8999, Saccharomyces cerevisiae, Schizosaccharomyces pombe; source RHEA
Hydrogen carbonate => Hydrogen Ion; enzyme: Propionyl-CoA carboxylase, biotin carboxylase and biotin-carboxyl carrier subunit; found in 6 microbes; source RHEA
Pyruvic acid => L-Alanine; enzyme: 2,2-dialkylglycine decarboxylase; found in 1 microbe, among them Burkholderia cepacia; source RHEA
Hydrogen Ion => Carbon dioxide; enzyme: Carboxybiotin decarboxylase; found in 1 microbe, among them Malonomonas rubra; source RHEA
Acetyl-CoA => Malonyl-CoA; enzyme: Acetyl-coenzyme A carboxylase carboxyl transferase subunit alpha; found in 894 microbes, among them Listeria welshimeri, Burkholderia cenocepacia, Aeromonas hydrophila, Gramella forsetii, Clostridium novyi, Francisella tularensis, Bacillus thuringiensis, Campylobacter fetus, Escherichia coli, Pelobacter carbinolicus, Candidatus Ruthia magnifica, Paracoccus denitrificans, Chlorobium phaeobacteroides, Yersinia enterocolitica, Azoarcus sp. BH72, Neisseria meningitidis, Marinobacter nauticus, bacilliformis, Burkholderia mallei, Campylobacter jejuni, Halorhodospira halophila, Prochlorococcus marinus, Streptococcus pyogenes, Lactococcus lactis, Streptococcus salivarius, Acinetobacter baumannii, Actinobacillus pleuropneumoniae, Burkholderia pseudomallei, Rhodobacter sphaeroides, Saccharopolyspora erythraea, thermodenitrificans, Desulfotomaculum reducens, Burkholderia vietnamiensis, Chlorobium phaeovibrioides, Aeromonas salmonicida, Polynucleobacter necessarius, Yersinia pestis, Stutzerimonas stutzeri, Streptococcus suis, Enterobacter sp. 638, Salinispora tropica, mendocina, Bradyrhizobium sp. ORS278, Candidatus Vesicomyosocius okutanii, Pelotomaculum thermopropionicum, Bradyrhizobium sp. BTAi1, Dichelobacter nodosus, Vibrio cholerae, Flavobacterium johnsoniae, Acidiphilium cryptum, Synechococcus sp. WH 7803, Synechococcus sp. RCC307, Clostridium botulinum, Legionella pneumophila, Staphylococcus aureus, Clostridium kluyveri, Haemophilus influenzae, Roseiflexus sp. RS-1, Sphingomonas wittichii, Limosilactobacillus reuteri, Brucella ovis, Pseudomonas putida, Psychrobacter sp. PRwf-1, Flavobacterium psychrophilum, beijerinckii, Nitratiruptor sp. SB155-2, Sulfurovum sp. NBC37-1, Klebsiella pneumoniae, Sinorhizobium medicae, Pseudomonas aeruginosa, Actinobacillus succinogenes, Marinomonas sp. MWYL1, Ochrobactrum anthropi, pseudotuberculosis, Bacillus cytotoxicus, Campylobacter curvus, Parvibaculum lavamentivorans, Campylobacter hominis, Xanthobacter autotrophicus, Cronobacter sakazakii, Vibrio campbellii, Roseiflexus castenholzii, amyloliquefaciens, Campylobacter concisus, Citrobacter koseri, Streptococcus gordonii, Arcobacter butzleri, Bacillus pumilus, Serratia proteamaculans, Azorhizobium caulinodans, Frankia sp. EAN1pec, Dinoroseobacter shibae, Salinispora arenicola; source RHEA
Acetyl-CoA => Malonyl-CoA; enzyme: Biotin-dependent acetyl-/propionyl-coenzyme A carboxylase beta5 subunit; found in 6 microbes, among them Mycobacterium leprae, Mycobacterium bovis, Mycobacterium tuberculosis; source RHEA
propanoyl-CoA => Methylmalonyl-CoA; enzyme: Biotin-dependent acetyl-/propionyl-coenzyme A carboxylase beta5 subunit; found in 6 microbes, among them Mycobacterium leprae, Mycobacterium bovis, Mycobacterium tuberculosis; source RHEA

Reaction type: Carboxylation